pyruvate kinase
Rhea reaction RHEA:18157

Enzyme classification: EC 2.7.1.40, pyruvate kinase
Equation: pyruvate + ATP = phosphoenolpyruvate + ADP + H(+)
Left side:
- pyruvate: CHEBI:15361; formula C3H3O3, charge -1; SMILES CC(=O)C(=O)[O-]
- ATP [ATP(4−)]: CHEBI:30616; formula C10H12N5O13P3, charge -4; SMILES Nc1ncnc2c1ncn2[C@@H]1O[C@H](COP(=O)([O-])OP(=O)([O-])OP(=O)([O-])[O-])[C@@H](O)[C@H]1O
Right side:
- phosphoenolpyruvate [phosphonatoenolpyruvate]: CHEBI:58702; formula C3H2O6P, charge -3; SMILES C=C(OP(=O)([O-])[O-])C(=O)[O-]
- ADP [ADP(3−)]: CHEBI:456216; formula C10H12N5O10P2, charge -3; SMILES Nc1ncnc2c1ncn2[C@@H]1O[C@H](COP(=O)([O-])OP(=O)([O-])[O-])[C@@H](O)[C@H]1O
- H(+) [hydron]: CHEBI:15378; formula H, charge 1; SMILES [H+]
Reaction SMILES (left to right): CC(=O)C(=O)[O-].NC1=NC=NC2=C1N=CN2[C@@H]1O[C@H](COP(=O)([O-])OP(=O)([O-])OP(=O)([O-])[O-])[C@@H](O)[C@H]1O>>C=C(OP(=O)([O-])[O-])C(=O)[O-].NC1=NC=NC2=C1N=CN2[C@@H]1O[C@H](COP(=O)([O-])OP(=O)([O-])[O-])[C@@H](O)[C@H]1O.[H+]
Status: approved, chemically balanced.
Gene Ontology function: GO:0004743 pyruvate kinase activity
Cross-references: EcoCyc PEPDEPHOS-RXN; MetaCyc PEPDEPHOS-RXN; Reactome R-HSA-71670.9; KEGG R00200
Specific form of: a ribonucleoside 5'-triphosphate + pyruvate = a ribonucleoside 5'-diphosphate + phosphoenolpyruvate + H(+) (RHEA:56960)

Enzymes curated in Swiss-Prot (111 proteins, 92 organisms):
- Geobacillus stearothermophilus (Bacillus stearothermophilus): pyk, Pyruvate kinase (Q02499; physiological direction right-to-left; experimental; PMID:15749828, PMID:3711058)
- Homo sapiens (Human): PKM, Pyruvate kinase PKM (P14618; physiological direction right-to-left; experimental; PMID:15996096, PMID:1854723, PMID:20847263); PKLR, Pyruvate kinase PKLR (P30613; physiological direction right-to-left; experimental; PMID:11960989)
- Mycobacterium tuberculosis (strain ATCC 25618 / H37Rv): pyk, Pyruvate kinase (P9WKE5; experimental; PMID:20520732)
- Oryza sativa subsp. japonica (Rice): Os12g0145700, Pyruvate kinase 2, cytosolic (Q2QXR8; curator inference); Os11g0148500, Pyruvate kinase 1, cytosolic (Q2RAK2; experimental; PMID:21805151)
- Saccharomyces cerevisiae (strain ATCC 204508 / S288c) (Baker's yeast): CDC19, Pyruvate kinase 1 (P00549; experimental; PMID:10413488); PYK2, Pyruvate kinase 2 (P52489)
- Salmonella typhimurium (strain LT2 / SGSC1412 / ATCC 700720): pykF, Pyruvate kinase I (P77983; physiological direction right-to-left; experimental; PMID:3297035); pykA, Pyruvate kinase II (Q8ZNW0; physiological direction right-to-left; experimental; PMID:3297035)
- Aeropyrum pernix (strain ATCC 700893 / DSM 11879 / JCM 9820 / NBRC 100138 / K1): pyk, Pyruvate kinase (Q9YEU2)
- Agaricus bisporus (White button mushroom): pkiA, Pyruvate kinase (O94122)
- Arabidopsis thaliana (Mouse-ear cress): At4g26390, Probable pyruvate kinase, cytosolic isozyme (O65595); PKP3, Plastidial pyruvate kinase 3, chloroplastic (Q93Z53); PKP2, Plastidial pyruvate kinase 2 (Q9FLW9); PKP1, Plastidial pyruvate kinase 1, chloroplastic (Q9LIK0); PKP4, Plastidial pyruvate kinase 4, chloroplastic (Q9M3B6)
- Aspergillus nidulans (strain FGSC A4 / ATCC 38163 / CBS 112.46 / NRRL 194 / M139) (Emericella nidulans): pkiA, Pyruvate kinase (P22360)
- Aspergillus niger: pkiA, Pyruvate kinase (Q12669)
- Bacillus licheniformis: pyk, Pyruvate kinase (P51181)
- Bacillus subtilis (strain 168): pyk, Pyruvate kinase (P80885)
- Borreliella burgdorferi (strain ATCC 35210 / DSM 4680 / CIP 102532 / B31) (Borrelia burgdorferi): pyk, Pyruvate kinase (O51323)
- Buchnera aphidicola subsp. Acyrthosiphon pisum (strain APS) (Acyrthosiphon pisum symbiotic bacterium): pykA, Pyruvate kinase (P57404)
- Buchnera aphidicola subsp. Baizongia pistaciae (strain Bp): pykA, Pyruvate kinase (Q89AI8)
- Buchnera aphidicola subsp. Schizaphis graminum (strain Sg): pykA, Pyruvate kinase (Q8K9M3)
- Candida albicans (strain SC5314 / ATCC MYA-2876) (Yeast): CDC19, Pyruvate kinase (P46614)
- Candida glabrata (strain ATCC 2001 / BCRC 20586 / JCM 3761 / NBRC 0622 / NRRL Y-65 / CBS 138) (Yeast) (Nakaseomyces glabratus): PYK1, Pyruvate kinase 1 (Q6FIS9); PYK2, Pyruvate kinase 2 (Q6FV12)
- Canis lupus familiaris (Dog) (Canis familiaris): PKLR, Pyruvate kinase PKLR (Q29536; physiological direction right-to-left; by similarity)
- Chlamydia muridarum (strain MoPn / Nigg): pyk, Pyruvate kinase (Q9PK61)
- Chlamydia pneumoniae (Chlamydophila pneumoniae): pyk, Pyruvate kinase (Q9Z984)
- Chlamydia trachomatis serovar D (strain ATCC VR-885 / DSM 19411 / UW-3/Cx): pyk, Pyruvate kinase (P0CE21)
- Chlamydia trachomatis serovar L2 (strain ATCC VR-902B / DSM 19102 / 434/Bu): pyk, Pyruvate kinase (B0B7Q0)
- Clostridium acetobutylicum (strain ATCC 824 / DSM 792 / JCM 1419 / IAM 19013 / LMG 5710 / NBRC 13948 / NRRL B-527 / VKM B-1787 / 2291 / W): pyk, Pyruvate kinase (O08309)
- Clostridium pasteurianum: pyk, Pyruvate kinase (P81344)
- Clostridium perfringens (strain 13 / Type A): pykF, Pyruvate kinase (Q46289)
- Corynebacterium efficiens (strain DSM 44549 / YS-314 / AJ 12310 / JCM 11189 / NBRC 100395): pyk, Pyruvate kinase (Q8FP04)
- Corynebacterium glutamicum (strain ATCC 13032 / DSM 20300 / JCM 1318 / BCRC 11384 / CCUG 27702 / LMG 3730 / NBRC 12168 / NCIMB 10025 / NRRL B-2784 / 534): pyk, Pyruvate kinase (Q46078)
- Debaryomyces hansenii (strain ATCC 36239 / CBS 767 / BCRC 21394 / JCM 1990 / NBRC 0083 / IGC 2968) (Yeast) (Torulaspora hansenii): PYK1, Pyruvate kinase (Q6BS75)
- Dictyostelium discoideum (Social amoeba): pyk, Pyruvate kinase (Q54RF5)
- Drosophila melanogaster (Fruit fly): Pyk, Pyruvate kinase (O62619)
- Eimeria tenella (Coccidian parasite): PYK, Pyruvate kinase (O44006)
- Encephalitozoon cuniculi (strain GB-M1) (Microsporidian parasite): PYK1, Pyruvate kinase (Q8SQP0)
- Eremothecium gossypii (strain ATCC 10895 / CBS 109.51 / FGSC 9923 / NRRL Y-1056) (Yeast) (Ashbya gossypii): PYK1, Pyruvate kinase (Q759A9)
- Escherichia coli (strain K12): pykF, Pyruvate kinase I (P0AD61; physiological direction right-to-left; PMID:10751408, PMID:7011316); pykA, Pyruvate kinase II (P21599; physiological direction right-to-left)
- Escherichia coli O157:H7: pykF, Pyruvate kinase I (P0AD62)
- Felis catus (Cat) (Felis silvestris catus): PKM, Pyruvate kinase PKM (P11979; physiological direction right-to-left; by similarity)
- Gallus gallus (Chicken): PKM, Pyruvate kinase PKM (P00548; by similarity)
- Gillisella vitis (Agrobacterium vitis): ttuE, Pyruvate kinase (P70789); ttuE, Pyruvate kinase (Q44473)
- Glycine max (Soybean) (Glycine hispida): Pyruvate kinase, cytosolic isozyme (Q42806)
- Haemophilus influenzae (strain ATCC 51907 / DSM 11121 / KW20 / Rd): pykA, Pyruvate kinase (P43924)
- Kluyveromyces lactis (strain ATCC 8585 / CBS 2359 / DSM 70799 / NBRC 1267 / NRRL Y-1140 / WM37) (Yeast) (Candida sphaerica): PYK1, Pyruvate kinase (Q875M9)
- Lachancea kluyveri (strain ATCC 58438 / CBS 3082 / BCRC 21498 / NBRC 1685 / JCM 7257 / NCYC 543 / NRRL Y-12651) (Yeast) (Saccharomyces kluyveri): PYK1, Pyruvate kinase (Q875S4)
- Lactobacillus delbrueckii subsp. bulgaricus: pyk, Pyruvate kinase (P34038)
- Lactococcus lactis subsp. lactis (strain IL1403) (Streptococcus lactis): pyk, Pyruvate kinase (Q07637)
- Leishmania braziliensis: Pyruvate kinase (Q04668)
- Leishmania mexicana: PYK, Pyruvate kinase (Q27686)
- Methanocaldococcus jannaschii (strain ATCC 43067 / DSM 2661 / JAL-1 / JCM 10045 / NBRC 100440) (Methanococcus jannaschii): MJ0108, Pyruvate kinase (Q57572)
- Methylorubrum extorquens (strain ATCC 14718 / DSM 1338 / JCM 2805 / NCIMB 9133 / AM1) (Methylobacterium extorquens): pyk, Pyruvate kinase (O05118)
- Mus musculus (Mouse): Pkm, Pyruvate kinase PKM (P52480; physiological direction right-to-left; by similarity); Pklr, Pyruvate kinase PKLR (P53657; physiological direction right-to-left; by similarity)
- Mycobacterium intracellulare: pyk, Pyruvate kinase (P94939)
- Mycobacterium tuberculosis (strain CDC 1551 / Oshkosh): pyk, Pyruvate kinase (P9WKE4)
- Mycoplasmoides genitalium (strain ATCC 33530 / DSM 19775 / NCTC 10195 / G37) (Mycoplasma genitalium): pyk, Pyruvate kinase (P47458)
- Mycoplasmoides pneumoniae (strain ATCC 29342 / M129 / Subtype 1) (Mycoplasma pneumoniae): pyk, Pyruvate kinase (P78031)
- Naumovozyma castellii (Yeast) (Saccharomyces castellii): PYK1, Pyruvate kinase (Q875Z9)
- Neurospora crassa (strain ATCC 24698 / 74-OR23-1A / CBS 708.71 / DSM 1257 / FGSC 987): ace-8, Pyruvate kinase (Q7RVA8)
- Nicotiana tabacum (Common tobacco): Pyruvate kinase isozyme A, chloroplastic (Q40545); Pyruvate kinase isozyme G, chloroplastic (Q40546); Pyruvate kinase, cytosolic isozyme (Q42954)
- Oryctolagus cuniculus (Rabbit): PKM, Pyruvate kinase PKM (P11974; physiological direction right-to-left; by similarity)
- Oryza sativa subsp. indica (Rice): OsI_35105, Pyruvate kinase 1, cytosolic (B8BJ39; curator inference); OsI_37456, Pyruvate kinase 2, cytosolic (B8BM17; curator inference)
- Photobacterium leiognathi: pki, Pyruvate kinase I (O30853)
- Pongo abelii (Sumatran orangutan) (Pongo pygmaeus abelii): PKM, Pyruvate kinase PKM (Q5NVN0; by similarity)
- Pyrobaculum aerophilum (strain ATCC 51768 / DSM 7523 / JCM 9630 / CIP 104966 / NBRC 100827 / IM2): pyk, Pyruvate kinase (Q8ZYE0)
- Rattus norvegicus (Rat): Pkm, Pyruvate kinase PKM (P11980; physiological direction right-to-left; by similarity); Pklr, Pyruvate kinase PKLR (P12928; physiological direction right-to-left; by similarity)
- Ricinus communis (Castor bean): Pyruvate kinase isozyme G, chloroplastic (P55964); Pyruvate kinase isozyme A, chloroplastic (Q43117)
- Salmonella typhi: pykF, Pyruvate kinase I (Q8Z6K2)
- Schizosaccharomyces pombe (strain 972 / ATCC 24843) (Fission yeast): pyk1, Pyruvate kinase (Q10208)
- Solanum tuberosum (Potato): Pyruvate kinase, cytosolic isozyme (P22200)
- Spiroplasma citri: pyk, Pyruvate kinase (P19680)
- Sporosarcina psychrophila (Bacillus psychrophilus): pyk, Pyruvate kinase (P51182)
- Staphylococcus aureus (strain COL): pyk, Pyruvate kinase (Q5HF76)
- Staphylococcus aureus (strain MRSA252): pyk, Pyruvate kinase (Q6GG09)
- Staphylococcus aureus (strain MSSA476): pyk, Pyruvate kinase (Q6G8M9)
- Staphylococcus aureus (strain MW2): pyk, Pyruvate kinase (Q7A0N4)
- Staphylococcus aureus (strain Mu50 / ATCC 700699): pyk, Pyruvate kinase (Q99TG5)
- Staphylococcus aureus (strain N315): pyk, Pyruvate kinase (Q7A559)
- Staphylococcus aureus (strain NCTC 8325 / PS 47): pyk, Pyruvate kinase (Q2FXM9)
- Staphylococcus aureus (strain USA300): pyk, Pyruvate kinase (Q2FG40)
- Staphylococcus aureus (strain bovine RF122 / ET3-1): pyk, Pyruvate kinase (Q2YTE3)
- Staphylococcus epidermidis (strain ATCC 12228 / FDA PCI 1200): pyk, Pyruvate kinase (Q8CS69)
- Staphylococcus epidermidis (strain ATCC 35984 / DSM 28319 / BCRC 17069 / CCUG 31568 / BM 3577 / RP62A): pyk, Pyruvate kinase (Q5HNK7)
- Staphylococcus haemolyticus (strain JCSC1435): pyk, Pyruvate kinase (Q4L739)
- Staphylococcus saprophyticus subsp. saprophyticus (strain ATCC 15305 / DSM 20229 / NCIMB 8711 / NCTC 7292 / S-41): pyk, Pyruvate kinase (Q49YC7)
- Synechocystis sp. (strain ATCC 27184 / PCC 6803 / Kazusa): pyk2, Pyruvate kinase 2 (P73534); pyk1, Pyruvate kinase 1 (Q55863)
- Thermococcus litoralis (strain ATCC 51850 / DSM 5473 / JCM 8560 / NS-C): pki, Pyruvate kinase (Q56301)
- Thermoplasma acidophilum (strain ATCC 25905 / DSM 1728 / JCM 9062 / NBRC 15155 / AMRC-C165): Ta0896, Pyruvate kinase (P32044)
- Thermotoga maritima (strain ATCC 43589 / DSM 3109 / JCM 10099 / NBRC 100826 / MSB8): pyk, Pyruvate kinase (Q9WY51)
- Trichoderma reesei (Filamentous fungus) (Hypocrea jecorina): pki1, Pyruvate kinase (P31865)
- Trypanoplasma borreli: PYK, Pyruvate kinase (Q27788)
- Trypanosoma brucei brucei: PYK1, Pyruvate kinase 1 (P30615); PYK2, Pyruvate kinase 2 (P30616)
- Xenopus laevis (African clawed frog): pkm, Pyruvate kinase PKM (Q92122; by similarity)
- Yarrowia lipolytica (strain CLIB 122 / E 150) (Yeast) (Candida lipolytica): PYK1, Pyruvate kinase (P30614)

Literature: PMID:11994161, PMID:15749828, PMID:14389299, PMID:10413488, PMID:1854723, PMID:13618030, PMID:20520732, PMID:14907737, PMID:3711058, PMID:39009072, PMID:15996096
